Eif4a2 (MGI:MGI:106906)
Organism: Mus musculus
Type: Gene Ontology causal activity model

Annotated activities:
- Eif4a2 acts causally upstream of or within cellular response to leukemia inhibitory factor [expression pattern: PMID 20439489]